EC 2.5.1.46: deoxyhypusine synthase (BRENDA) (part 2 of 4)
Reaction: dehydrospermidine + [enzyme]-lysine = N-(4-aminobutylidene)-[enzyme]-lysine + propane-1,3-diamine

Cofactors:
- NAD+; Rattus norvegicus, Homo sapiens, Nicotiana tabacum, Senecio vernalis, Saccharomyces cerevisiae, Neurospora crassa, Solanum lycopersicum, Leishmania donovani [Wolff 1990, Wolff 1997, Ober 1999a, Ober 1999b, Wolff 1999, Tao 1995, Wang 2001, Liao 1998, Park 1998, Joe 1997, Kang 1995, Jakus 1993, Abid 1997a, Abid 1997b, Klier 1995, Park 2003, Chawla 2010]
- NAD+ (dependent on); Leishmania donovani [Chawla 2010]
- NAD+ (each enzyme heterodimer contains two NAD+ binding sites, one housed in the functional catalytic site and the second bound in a remnant dead site that lacks key catalytic residues); Trypanosoma brucei brucei [Afanador 2018]
- NAD+ (induces spermidine binding); Homo sapiens [Lee 2000]
- NAD+ (not dependent on NAD+ for binding of eIF5A); Homo sapiens [Lee 1999]
- NAD+ (one enzyme tetramer can bind up to four each of NAD+ and spermidine, the binding of spermidine being dependent on NAD+); Homo sapiens [Lee 2001]
- NAD+ (required); Homo sapiens, Cryptosporidium parvum [Wolff 2011, Mittal 2014]
- NAD+ (required, Km value is 0.082 mM, kcat is 0.018/s for the heterotetrameric DHS); Trypanosoma brucei brucei [Nguyen 2013]
- NAD+ (specific for NAD+); Rattus norvegicus [Wolff 1995]
- NAD+ (strict requirement); Homo sapiens [Joe 1995]
- NAD+ (the NADH generated in the first step of the reaction remains enzyme-associated during the reaction and the hydride ion generated by the oxidation of spermidine is preserved for the reduction of the eIF5A-imine intermediate); Homo sapiens [Wolff 2000]
- NADH; Rattus norvegicus, Homo sapiens, Nicotiana tabacum, Senecio vernalis, Saccharomyces cerevisiae, Neurospora crassa, Solanum lycopersicum [Wolff 1990, Wolff 1997, Ober 1999a, Ober 1999b, Wolff 1999, Wolff 2000, Joe 1995, Tao 1995, Wang 2001, Lee 2001]
- NADH (induces spermidine binding); Homo sapiens [Lee 2000]
- NADH (there is a measurable release of enzyme-bound NADH in the absence of eIF5A precursor. The NADH:DHS ratio is around 6); Homo sapiens [Park 2017]

Inhibitors (-):
- inhibitor screning in an anti-malaria compound collection, a guanyl residue seems to be an important lead structure for inhibition of Theileria parva DHS enzyme; Theileria parva [Njuguna 2014]
- no growth inhibition by alpha-difluoromethylornithine, an inhibitor of polyamine biosynthesis, and (R)-3-methylspermidine, while the the combination of alpha-difluoromethylornithine with a racemate or (S)-3-methylspermidine causes cessation of cell growth. Cells treated with racemic 3-MeSpd accumulat intracellularly mainly (S)-3-methylspermidine, but not DHS substrate (R)-3-methylspermidine, explaining the inability of the racemate to support long-term growth; Homo sapiens [Hyvoenen 2015]
- (4-[[2-(1H-benzimidazol-2-yl)hydrazinylidene]methyl]phenyl)(hydroxy)oxoammonium (55% inhibition); Theileria parva [Njuguna 2014]
- (R)-3-methylspermidine (competitive inhibition versus spermidine); Homo sapiens [Hyvoenen 2015]
- (S)-3-methylspermidine (competitive inhibition versus spermidine); Homo sapiens [Hyvoenen 2015]
- 1,3-diaminopropane; Rattus norvegicus, Saccharomyces cerevisiae [Jakus 1993, Abid 1997a]
- 1,7-Diaminoheptane; Rattus norvegicus, Saccharomyces cerevisiae [Jakus 1993, Abid 1997a]
- 1,7-Diaminoheptane (inhibits generation of spermidine from [eIF5A-precursor]-deoxyhypusine); Homo sapiens [Park 2003]
- 1,8-diaminooctane; Rattus norvegicus, Saccharomyces cerevisiae [Jakus 1993, Abid 1997a]
- 1,8-diaminooctane (weaker inhibition); Cryptosporidium parvum [Mittal 2014]
- 1,9-diaminononane; Saccharomyces cerevisiae [Abid 1997a]
- 1-(3-aminopropyl)-4-aminomethylpiperidine (1 mM, less than 50% inhibition); Rattus norvegicus [Jakus 1993]
- 1-amino-7-guanidinoheptane (competitive, inhibits binding of spermidine to the enzyme); Homo sapiens [Wolff 1997]
- 1-aminooctane (1 mM, less than 50% inhibition); Rattus norvegicus [Jakus 1993]
- 1-methylspermidine (0.184 mM, 50% inhibition); Rattus norvegicus [Jakus 1993]
- 2-methylspermidine; Homo sapiens [Hyvoenen 2012]
- 3-methylspermidine; Homo sapiens [Hyvoenen 2012]
- 4-methylspermidine; Homo sapiens [Hyvoenen 2012]
- 6,6'-difluorospermidine (0.014 mM, 50% inhibition); Rattus norvegicus [Jakus 1993]
- 6,6'-difluorospermidine (inhibition of deoxyhypusine synthesis); Homo sapiens [Park 2003]
- 6-bromo-N-(1H-indol-4-yl)-1-benzothiophene-2-carboxamide (the 6'-bromo substituent is necessary for binding to DHPS); Homo sapiens [Tanaka 2020]
- 6-fluorospermidine (0.048 mM, 50% inhibition); Rattus norvegicus [Jakus 1993]
- 7,7-Difluorospermidine (1 mM, less than 50% inhibition); Rattus norvegicus [Jakus 1993]
- 8-fluoro-N-[3-(morpholin-4-yl)propyl]-5H-pyrimido[5,4-b]indol-4-amine (23.6% inhibition); Theileria parva [Njuguna 2014]
- aminopropylcadaverine (inhibition of deoxyhypusine synthesis); Homo sapiens [Park 2003]
- caldine; Rattus norvegicus [Jakus 1993]
- caldine (inhibition of deoxyhypusine synthesis); Homo sapiens [Park 2003]
- CNI-1493 (a compound that inhibits fungal DHS activity without affecting grain development); Fusarium graminearum [Martinez-Rocha 2016]
- CNI-1493 (inhibition in vitro and in vivo, inhibits germination conidia. Although DHS of wheat, fungus, and human can be equally inhibited by the inhibitor CNI-1493 in vitro, application during infection of wheat and maize flowers results in strong inhibition of the pathogen without interference with kernel development, providing the possibiity to selectively inhibit fungal growth without affecting plant growth); Fusarium graminearum [Woriedh 2011]
- CNI-1493 (inhibition in vitro. Although DHS of wheat, fungus, and human can be equally inhibited by the inhibitor CNI-1493 in vitro, application during infection of wheat and maize flowers results in strong inhibition of the pathogen without interference with kernel development, providing the possibiity to selectively inhibit fungal growth without affecting plant growth); Triticum aestivum, Zea mays [Woriedh 2011]
- Cu2+; Saccharomyces cerevisiae [Abid 1997a]
- deoxyspergualin; Homo sapiens, Mus musculus [Ziegler 2012]
- diaminononane (weaker inhibition); Cryptosporidium parvum [Mittal 2014]
- FAD; Saccharomyces cerevisiae [Abid 1997a]
- Fe2+; Saccharomyces cerevisiae [Abid 1997a]
- Fe3+; Saccharomyces cerevisiae [Abid 1997a]
- FMN; Saccharomyces cerevisiae [Abid 1997a]
- GC7 (a specific DHS-inhibitor, inhibits DHS by competitive replacement of its native spermidine substrate. Inhibition of DHS by GC7 induces antiproliferative effects in vitro. The compound shows a strong antiproliferative effect in glioblastoma cell lines in vitro, while normal human astrocytes are not affected, and it causes p53 dependent premature senescence, a permanent cell cycle arrestin U-MG 87 cells); Homo sapiens [Preukschas 2012]
- guazatine; Rattus norvegicus [Jakus 1993]
- hirudonine; Rattus norvegicus [Jakus 1993]
- Homospermidine (inhibition of deoxyhypusine synthesis); Homo sapiens [Park 2003]
- iodoacetate; Neurospora crassa [Tao 1995]
- Mn2+ (weak); Saccharomyces cerevisiae [Abid 1997a]
- N''-guanyl-1,7-diaminoheptane (GC7, a spermidine analogue); Trichomonas vaginalis [Quintas-Granados 2016]
- N''-guanyl-1,7-diaminoheptane (i.e. GC7, almost complete inhibition at 20 microM in both one-step and two-step assays); Homo sapiens [Park 2017]
- N''-guanyl-1,7-diaminoheptane (i.e. GC7. Downregulation of eIF5A through inhibition of deoxyhypusine synthase favors the reversal of the Th1 mediated cellular processes but minimally affects CD8 T-cells. Inhibition of elF5A increases the Treg/Th17 ratio, reduces anti-GAD65 antibody production and islet/beta-cell ER stress that leads to improvement in the endocrine pancreas functionality in a humanized model of T1D. Diabetes onset is delayed); Mus musculus [Imam 2019]
- N,N'-bis-benzyldiaminooctane (1 mM, less than 50% inhibition); Rattus norvegicus [Jakus 1993]
- N,N'-bis[3,5-bis[1(aminoiminomethyl)-hydrazoethyl]phenyl]decanediamide-tetrahydrochloride (i.e. CNI-1493); Homo sapiens, Mus musculus [Ziegler 2012]
- N,N'-bis[3,5-bis[1(aminoiminomethyl)-hydrazoethyl]phenyl]dodecanediamide-tetrahydrochloride (i.e. DHSI-15); Homo sapiens, Mus musculus [Ziegler 2012]
- N-(2-cyanoethyl)-1,3-diaminopropane (1 mM, less than 50% inhibition); Rattus norvegicus [Jakus 1993]
- N-(3-aminopropyl)-1,3-diaminopropane (1 mM, less than 50% inhibition); Rattus norvegicus [Jakus 1993]
- N-(3-aminopropyl)-1,4-diamino-cis-but-2-ene; Homo sapiens [Park 2003]
- N-(3-aminopropyl)-1,4-diamino-trans-but-2-ene; Homo sapiens [Park 2003]
- N-(3-aminopropyl)-cadaverine; Rattus norvegicus [Jakus 1993]
- N-(3-aminopropyl)-cis-1,4-diaminocyclohexane (1 mM, less than 50% inhibition); Rattus norvegicus [Jakus 1993]
- N-(3-aminopropyl)-N'-methylbutane-1,4-diamine; Homo sapiens [Hyvoenen 2012]
- N-(3-aminopropyl)-trans-1,4-diaminocyclohexane (1 mM, less than 50% inhibition); Rattus norvegicus [Jakus 1993]
- N-(3-cyanopropyl)-1,3-diaminopropane (1 mM, less than 50% inhibition); Rattus norvegicus [Jakus 1993]
- N-(7-chloroquinolin-4-yl)-N'-methylpropane-1,3-diamine (12.45% inhibition); Theileria parva [Njuguna 2014]
- N-butyl-1,3-diaminopropane (1 mM, less than 50% inhibition); Rattus norvegicus [Jakus 1993]
- N-guanyl-1,7-diaminoheptane (shows only little inhibitory effect on the leishmanial recombinant DHS34); Leishmania donovani [Chawla 2010]
- N1,N3-bis-guanyl-1,3-diaminopropane (1 mM, less than 50% inhibition); Rattus norvegicus [Jakus 1993]
- N1,N3-bis-tert-butyloxycarbonylspermidine (1 mM, less than 50% inhibition); Rattus norvegicus [Jakus 1993]
- N1,N6-bis-guanyl-1,6-diaminohexane; Rattus norvegicus [Jakus 1993]
- N1,N7-bis-allylcaldine (1 mM, less than 50% inhibition); Rattus norvegicus [Jakus 1993]
- N1,N7-bis-benzylcaldine (1 mM, less than 50% inhibition); Rattus norvegicus [Jakus 1993]
- N1,N7-bis-dimethylcaldine (1 mM, less than 50% inhibition); Rattus norvegicus [Jakus 1993]
- N1,N7-bis-guanyl-1,7-diaminoheptane; Rattus norvegicus [Jakus 1993]
- N1,N7-bis-guanylcaldine; Rattus norvegicus [Jakus 1993]
- N1,N8-bis-guanyl-1,8-diaminooctane; Rattus norvegicus [Jakus 1993]
- N1-acetylspermidine (1 mM, less than 50% inhibition); Rattus norvegicus [Jakus 1993]
- N1-ethylspermidine (1 mM, less than 50% inhibition); Rattus norvegicus [Jakus 1993]
- N1-ethylspermidine (inhibits generation of spermidine from [eIF5A-precursor]-deoxyhypusine); Homo sapiens [Park 2003]
- N1-guanyl-1,3-diaminopropane (1 mM, less than 50% inhibition); Rattus norvegicus [Jakus 1993]
- N1-guanyl-1,7-diaminoheptane; Rattus norvegicus, Homo sapiens [Jakus 1993, Lee 2002, Muramatsu 2016]
- N1-guanyl-1,7-diaminoheptane (GC7, a potent competitive inhibitor of DHS, causes an effective inhibition of infection and growth of Cryptosporidium parvum in human HCT-8 adenocarcinoma cells. Complete inhibition at 0.01 mM); Cryptosporidium parvum [Mittal 2014]
- N1-guanyl-1,7-diaminoheptane (GC7, inhibits the activity of TbDHSc-TbDBHSp heterotetrameric complex; GC7, inhibits the activity of TbDHSc-TbDBHSp heterotetrameric complex); Trypanosoma brucei brucei [Nguyen 2013]
- N1-guanyl-1,7-diaminoheptane (competitive); Homo sapiens [Umland 2004]
- N1-guanyl-1,7-diaminoheptane (i.e. GC7); Mus musculus [Templin 2011]
- N1-guanyl-1,7-diaminoheptane (inhibits generation of spermidine from [eIF5A-precursor]-deoxyhypusine); Homo sapiens [Park 2003]
- N1-guanyl-1,8-diaminooctane; Rattus norvegicus [Jakus 1993]
- N1-guanylcaldine; Rattus norvegicus [Jakus 1993]
- N1-guanylspermine; Rattus norvegicus [Jakus 1993]
- N1-methylspermidine (inhibits generation of spermidine from [eIF5A-precursor]-deoxyhypusine); Homo sapiens [Park 2003]
- N3-ethylspermidine (1 mM, less than 50% inhibition); Rattus norvegicus [Jakus 1993]
- N4-(3-aminopropyl)-4-methylpentane-1,4-diamine (1 mM, less than 50% inhibition); Rattus norvegicus [Jakus 1993]
- N4-acetylspermidine (1 mM, less than 50% inhibition); Rattus norvegicus [Jakus 1993]
- N4-benzoylspermidine (1 mM, less than 50% inhibition); Rattus norvegicus [Jakus 1993]
- N4-benzylspermidine (1 mM, less than 50% inhibition); Rattus norvegicus [Jakus 1993]
- N4-bromoacetylspermidine (1 mM, less than 50% inhibition); Rattus norvegicus [Jakus 1993]
- N4-methylcaldine (1 mM, less than 50% inhibition); Rattus norvegicus [Jakus 1993]
- NADH; Saccharomyces cerevisiae [Abid 1997a]
- NEM; Neurospora crassa [Tao 1995]
- paromomycin (inhibits oocysts formation); Cryptosporidium parvum [Mittal 2014]
- putrescine (1 mM, less than 50% inhibition); Rattus norvegicus [Jakus 1993]
- spermidine; Rattus norvegicus, Saccharomyces cerevisiae [Jakus 1993, Abid 1997a]
- spermidine (inhibits generation of spermidine from [eIF5A-precursor]-deoxyhypusine); Homo sapiens [Park 2003]
- Zn2+ (weak); Saccharomyces cerevisiae [Abid 1997a]

Ki:
- inhibition profile in a series of kinetic experiments; Cryptosporidium parvum [Mittal 2014]
- 0.0000097 mM for N1-guanyl-1,7-diaminoheptane; Rattus norvegicus [Jakus 1993]
- 0.00024 mM for N1-guanyl-1,8-diaminooctane; Rattus norvegicus [Jakus 1993]
- 0.00033 mM for N1-guanylspermine; Rattus norvegicus [Jakus 1993]
- 0.00074 mM for N1-guanylcaldine; Rattus norvegicus [Jakus 1993]
- 0.0009 mM for 1,7-Diaminoheptane; Saccharomyces cerevisiae [Abid 1997a]
- 0.0017 mM for N1,N7-bis-guanyl-1,7-diaminoheptane; Rattus norvegicus [Jakus 1993]
- 0.00191 mM for 1,8-diaminooctane; Saccharomyces cerevisiae [Abid 1997a]
- 0.00489 mM for hirudonine; Rattus norvegicus [Jakus 1993]
- 0.00565 mM for N1,N8-bis-guanyl-1,8-diaminooctane; Rattus norvegicus [Jakus 1993]
- 0.00649 mM for spermidine; Saccharomyces cerevisiae [Abid 1997a]
- 0.00752 mM for 1,9-diaminononane; Saccharomyces cerevisiae [Abid 1997a]
- 0.01 mM for N1-guanyl-1,7-diaminoheptane (pH and temperature not specified in the publication); Mus musculus [Templin 2011]
- 0.012 mM for guazatine; Rattus norvegicus [Jakus 1993]
- 0.0129 mM for 1,3-diaminopropane; Saccharomyces cerevisiae [Abid 1997a]
- 0.019 mM for (S)-3-methylspermidine (pH and temperature not specified in the publication); Homo sapiens [Hyvoenen 2015]
- 0.035 mM for N1,N6-bis-guanyl-1,6-diaminohexane; Rattus norvegicus [Jakus 1993]
- 0.141 mM for (R)-3-methylspermidine (pH and temperature not specified in the publication); Homo sapiens [Hyvoenen 2015]
- 0.1545 mM for N1,N7-bis-guanylcaldine; Rattus norvegicus [Jakus 1993]
- 0.85 mM for NADH; Saccharomyces cerevisiae [Abid 1997a]
- 1.28 mM for FMN; Saccharomyces cerevisiae [Abid 1997a]
- 2.27 mM for FAD; Saccharomyces cerevisiae [Abid 1997a]

IC50:
- 0.000062 mM for 6-bromo-N-(1H-indol-4-yl)-1-benzothiophene-2-carboxamide (pH 8.0, 23°C); Homo sapiens [Tanaka 2020]
- 0.0015 mM for N1-guanyl-1,7-diaminoheptane (pH 7.5, 37°C, heterotetrameric DHS); Trypanosoma brucei brucei [Nguyen 2013]

KM:
- 0.00008 mM for [eIF5A-precursor]-L-lysine; Rattus norvegicus [Wolff 1990]
- 0.0006 mM for [eIF5A-precursor]-L-lysine; Homo sapiens [Joe 1995]
- 0.0006 mM for spermidine (pH 9.0, 37°C, recombinant enzyme); Trichomonas vaginalis [Quintas-Granados 2016]
- 0.0007 mM for [eIF5A-precursor]-lysine (pH 7.5, 37°C, heterotetrameric DHS); Trypanosoma brucei brucei [Nguyen 2013]
- 0.00091 mM for [eIF5A-precursor]-lysine (pH 7.5, 37°C, heterotetrameric DHS); Cryptosporidium parvum [Mittal 2014]
- 0.001 mM for spermidine; Rattus norvegicus [Wolff 1990]
- 0.0012 mM for NAD+ (mutant E166A, pH not specified in the publication, temperature not specified in the publication); Trypanosoma brucei brucei [Afanador 2018]
- 0.0013 mM for [eIF5A-precursor]-L-lysine; Senecio vernalis [Ober 2003]
- 0.0013 mM for NAD+ (wild-type, pH not specified in the publication, temperature not specified in the publication); Trypanosoma brucei brucei [Afanador 2018]
- 0.0015 mM for [eIF5A-1-precursor]-lysine (pH 9.5, 37°C); Homo sapiens [Clement 2003]
- 0.0015 mM for putrescine; Homo sapiens [Park 2003]
- 0.00177 mM for [eIF5A-precursor]-L-lysine; Leishmania donovani [Chawla 2010]
- 0.00177 mM for [eIF5A-precursor]-lysine (pH 9.2, 37°C, recombinant DHS34); Leishmania donovani [Chawla 2010]
- 0.0048 mM for NAD+; Homo sapiens [Joe 1995]
- 0.0066 mM for [eIF5A-precursor]-deoxyhypusine (pH 7.5); Homo sapiens [Park 2003]
- 0.0072 mM for spermidine; Homo sapiens, Leishmania donovani [Joe 1995, Chawla 2010]
- 0.00726 mM for spermidine (reaction with eIF5A-precursor); Homo sapiens [Park 2003]
- 0.0083 mM for [eIF5A-2-precursor]-lysine (pH 9.5, 37°C); Homo sapiens [Clement 2003]
- 0.0083 mM for spermidine (yeast recombinant eIF-5Aa); Saccharomyces cerevisiae [Kang 1995]
- 0.0086 mM for [eIF5A-precursor]-deoxyhypusine (pH 9.5); Homo sapiens [Park 2003]
- 0.0098 mM for spermidine (wild-type, pH not specified in the publication, temperature not specified in the publication); Trypanosoma brucei brucei [Afanador 2018]
- 0.011 mM for spermidine (mutant E166A, pH not specified in the publication, temperature not specified in the publication); Trypanosoma brucei brucei [Afanador 2018]
- 0.012 mM for spermidine (mutant H266A, pH not specified in the publication, temperature not specified in the publication); Trypanosoma brucei brucei [Afanador 2018]
- 0.0123 mM for spermidine (pH 7.5, 37°C, heterotetrameric DHS); Cryptosporidium parvum [Mittal 2014]
- 0.0125 mM for spermidine (yeast recombinant eIF-5Ab); Saccharomyces cerevisiae [Kang 1995]
- 0.0193 mM for homospermine; Homo sapiens [Park 2003]
- 0.0232 mM for spermidine (pH 9.2, 37°C, recombinant DHS34); Leishmania donovani [Chawla 2010]
- 0.028 mM for spermidine (reaction with putrescine); Homo sapiens [Park 2003]
- 0.03 mM for NAD+; Rattus norvegicus [Wolff 1990]
- 0.043 mM for spermidine (pH 7.5, 37°C, heterotetrameric DHS); Trypanosoma brucei brucei [Nguyen 2013]
- 0.0954 mM for 1,3-diaminopropane (pH 7.5); Homo sapiens [Park 2003]
- 0.098 mM for NAD+ (mutant H266A, pH not specified in the publication, temperature not specified in the publication); Trypanosoma brucei brucei [Afanador 2018]
- 0.1058 mM for 1,3-diaminopropane (pH 9.5); Homo sapiens [Park 2003]
- 0.203 mM for putrescine; Homo sapiens [Park 2003]
- 0.37 mM for spermidine (pH 9.5, 37°C, recombinant enzyme); Theileria parva [Njuguna 2014]
- 0.56 mM for NAD+ (yeast recombinant eIF-5Aa); Saccharomyces cerevisiae [Kang 1995]
- 0.81 mM for NAD+ (yeast recombinant eIF-5Ab); Saccharomyces cerevisiae [Kang 1995]
- 1.12 mM for [eIF5A-precursor]-L-lysine; Homo sapiens [Park 2003]

kcat:
- 0.0022 s-1 for [eIF5A-precursor]-L-lysine (+ spermidine); Senecio vernalis [Ober 2003]
- 0.015 s-1 for spermidine (pH 7.5, 37°C, heterotetrameric DHS); Trypanosoma brucei brucei [Nguyen 2013]
- 0.018 s-1 for [eIF5A-precursor]-lysine (pH 7.5, 37°C, heterotetrameric DHS); Trypanosoma brucei brucei [Nguyen 2013]
- 0.081 s-1 for spermidine (mutant H266A, pH not specified in the publication, temperature not specified in the publication); Trypanosoma brucei brucei [Afanador 2018]
- 0.12 s-1 for spermidine (mutant E166A, pH not specified in the publication, temperature not specified in the publication); Trypanosoma brucei brucei [Afanador 2018]
- 0.15 s-1 for NAD+ (wild-type, pH not specified in the publication, temperature not specified in the publication); Trypanosoma brucei brucei [Afanador 2018]
- 0.16 s-1 for NAD+ (mutant E166A, pH not specified in the publication, temperature not specified in the publication); Trypanosoma brucei brucei [Afanador 2018]
- 0.16 s-1 for NAD+ (mutant H266A, pH not specified in the publication, temperature not specified in the publication); Trypanosoma brucei brucei [Afanador 2018]
- 0.18 s-1 for spermidine (wild-type, pH not specified in the publication, temperature not specified in the publication); Trypanosoma brucei brucei [Afanador 2018]

Specific activity:
- the recombinant DHSL20 protein does not show any activity; Leishmania donovani [Chawla 2010]
- the recombinant protein shows significant deoxyhypusine synthase activity; Phalaenopsis sp., Zea mays [Nurhayati 2009]
- 0.0000096 µmol/min/mg (low specific activity of DHS34 could be due to the fact that one of the NAD+ binding regions in the DHS34 is present in the big long insertion when compared with human deoxyhypusine synthase); Leishmania donovani [Chawla 2010]
- 0.000137 µmol/min/mg; Rattus norvegicus [Wolff 1990]
- 0.00325 µmol/min/mg; Homo sapiens [Klier 1995]
- 0.0034 µmol/min/mg (with donor homospermidine); Nicotiana tabacum [Ober 1999a]
- 0.0091 µmol/min/mg (with donor homospermidine); Nicotiana tabacum [Ober 1999a]
- 0.0101 µmol/min/mg (with acceptor eIF5A-prcursor); Senecio vernalis [Ober 1999b]
- 0.0131 µmol/min/mg; Saccharomyces cerevisiae [Kang 1995]
- 0.015 µmol/min/mg; Homo sapiens [Joe 1995]
- 0.019 µmol/min/mg; Homo sapiens [Joe 1995]
- 0.0211 µmol/min/mg (with donor spermidine); Nicotiana tabacum [Ober 1999a]
- 0.0442 µmol/min/mg (with acceptor putrescine); Senecio vernalis [Ober 1999b]

Function:
- Dhps heterozygosity does not lead to significant inhibition of proliferation or cell cycle progression, Dhps heterozygosity does not alter growth or metabolic homeostasis, overview; Mus musculus [Templin 2011]
- Trypanosoma brucei encodes two deoxyhypusine synthase isozymes TbDHSc and TbDHSp that form a functional complex; Trypanosoma brucei brucei [Nguyen 2013]
- Trypanosoma brucei encodes two deoxyhypusine synthase isozymes TbDHSc and TbDHSp that form a functional heterotetrameric complex; Trypanosoma brucei brucei [Nguyen 2013]
- enzyme structure modelling, model evaluation and comparative structural analysis, overview; Cryptosporidium parvum [Mittal 2014]
- inhibition of eIF5A by siRNA or DHS-inhibitors in combination with Imatinib exerts synergistic cytotoxic effects on BCR-ABL positive cell lines; Homo sapiens [Ziegler 2012]
- structural comparison of the three-dimensional structure of Theileria parva DHS with Homo sapiens DHS; Theileria parva [Njuguna 2014]
- structural modeling of DHS34, overview; Leishmania donovani [Chawla 2010]
- the Convulvulaceae species Ipomoea hederifolia contains ipanguline- and triangularine-type polyamines; Ipomoea hederifolia [Kaltenegger 2013]
- the Convulvulaceae species Ipomoea meyeri contains triangularine-type polyamines; Ipomoea meyeri [Kaltenegger 2013]
- the Convulvulaceae species Ipomoea neei contains ipanguline-type polyamines; Ipomoea neei [Kaltenegger 2013]
- the Convulvulaceae species Merremia quinquefolia contains lycopsamine-type polyamines; Distimake quinquefolius [Kaltenegger 2013]
- the inability of racemic 3-methylspermidine and (S)-3-methylspermidine to support DU-145 cells growth due to the fact that only the (R)-isomer is a substrate of DHS, but this isomer, (R)-3-methylspermidine, competes with spermidine for cellular uptake and is less efficient than the (S)-3-methylspermidine, which results in accumulation of inactive (S)-3-methylspermidine in the cell. Synthesis of (S)-3-methylspermidine and (R)-3-methylspermidine, overview; Homo sapiens [Khomutov 2015]
- evolution (CpDHS is more closely related to apicomplexan and human DHS than to kinetoplast DHS); Cryptosporidium parvum [Mittal 2014]
- evolution (homospermidine synthase, HSS, EC 2.5.1.44/45, evolved from the gene encoding deoxyhypusine synthase, DHS, by gene duplication. HSS and deoxyhypusine synthase have also diverged with respect to their regulation); Convolvulus arvensis, Ipomoea neei, Ipomoea hederifolia, Ipomoea alba, Ipomoea meyeri, Distimake quinquefolius, Convolvulus tricolor [Kaltenegger 2013]
- malfunction (DHS enzyme inhibition by N1-guanyl-1,7-diaminoheptane results in a significant decrease in tumor formation in vivo. In patients with esophageal squamous cell carcinoma, overexpression of gene DHPS in ESCC tumors is significantly associated with worse recurrence-free survival, and correlated with distant metastasis. Although the mRNA levels of RhoA in DHPS-knockdown cells do not change, RhoA protein levels significantly decrease compared with control); Homo sapiens [Muramatsu 2016]
- malfunction (DHSL20 lacks the catalytic lysine residue at residue 344, which is indispensable for the enzymatic reaction and is present in the active center for catalysis, and contains leucine instead); Leishmania donovani [Chawla 2010]
- malfunction (Dhps+/- mice appear normal and do not show any growth defects or phenotypes. When the heterozygous male and female mice are crossed, no pups are born with the genotype of Dhps-/- homozygous deletion, indicating that DHS is vital for growth and survival); Mus musculus [Park 2010]
- malfunction (a haploid Saccharomyces cerevisiae strain with disruption of the DHS gene is not viable, and can be rescued by a plasmid encoding the wild type DHS. When examined under the microscope, a non-viable DHS-disrupted ascus from a tetrad dissection grows several generations to a colony of 100-200 enlarged cells before growth arrest); Saccharomyces cerevisiae [Park 2010]
- malfunction (deoxyhypusine synthase haploinsufficiency attenuates acute cytokine signaling, overview. DHS dysfunction in the setting of diabetes mellitus, overview); Mus musculus [Templin 2011]
- malfunction (early flowering phenotype of dexamethasone-treated siDHS knockout transgenic plants, hypersensitivityof siDHS transgenic plants to osmotic stressors and abscisic acid. The sensitivity of transgenic siDHS plantsto abscisic acid in the absence of the silencing drug dexamethasone probably reflects that the genetic inactivation system is slightly leaky and that minor inactivation of the eIF5A pathway is very sensitive to alterations in abscisic acid homeostasis. Non-silenced siDHS plants display partial growth inhibition under salt treatment. Alterations in root cell expansion and root hair phenotypes caused by DHS silencing, overview); Arabidopsis thaliana [Belda-Palazon 2016]
- malfunction (gene deletion mutations are attempted via targeted gene replacement. Chromosomal null mutants of DHS34 could only be obtained in the presence of a DHS34-containing episome, indicating that DHS34 is an essential gene); Leishmania donovani [Chawla 2010]

References:
[Wolff 1990] Wolff, E.C.; Park, M.H.; Folk, J.E. Cleavage of spermidine as the first step in deoxyhypusine synthesis. The role of NAD+ (1990), J. Biol. Chem., 265, 4793-4799.
[Wolff 1997] Wolff, E.C.; Folk, J.E.; Park, M.H. Enzyme-substrate intermediate formation at lysine 329 of human deoxyhypusine synthase (1997), J. Biol. Chem., 272, 15865-15871.
[Ober 1999a] Ober, D.; Hartmann, T. Deoxyhypusine synthase from tobacco. cDNA isolation, characterization, and bacterial expression of an enzyme with extended substrate specificity (1999), J. Biol. Chem., 274, 32040-32047.
[Ober 1999b] Ober, D.; Hartmann, T. Homospermidine synthase, the first pathway-specific enzyme of pyrrolizidine alkaloid biosynthesis, evolved form deoxyhypusine synthase (1999), Proc. Natl. Acad. Sci. USA, 96, 14777-14782.
[Wolff 1999] Wolff, E.C.; Park, M.H. Identification of lysine350 of yeast deoxyhypusine synthase as the site of enzyme intermediate formation (1999), Yeast, 15, 43-50.
[Wolff 2000] Wolff, E.C.; Wolff.J.; Park, M.H. Deoxyhypusine synthase generates and uses bound NADH in a transient hydride transfer mechanism (2000), J. Biol. Chem., 275, 9170-9177.
[Joe 1995] Joe, Y.A.; Wolff, E.C.; Park, M.H. Cloning and expression of human deoxyhypusine synthase cDNA: structure-function studies with the recombinant enzyme and mutant proteins (1995), J. Biol. Chem., 270, 22386-22392.
[Tao 1995] Tao, Y.; Chen, K.Y. Molecular cloning and functional expression of Neurospora deoxyhypusine synthase cDNA and identification of yeast deoxyhypusine synthase cDNA (1995), J. Biol. Chem., 270, 23984-23987.
[Wang 2001] Wang, T.W.; Lu, L.; Wang, D.; Thompson, J.E. Isolation and characterization of senescence-induced cDNAs encoding deoxyhypusine synthase and eucaryotic translation initiation factor 5A from tomato (2001), J. Biol. Chem., 276, 17541-17549.
[Lee 2001] Lee, C.H.; Um, P.Y.; Park, M.H. Structure-function studies of human deoxyhypusine synthase: identification of amino acid residues critical for the binding of spermidine and NAD (2001), Biochem. J., 355, 841-849.
[Lee 2000] Lee, C.H.; Park, M.H. Human deoxyhypusine synthase: interrelationship between binding of NAD and substrates (2000), Biochem. J., 352, 851-857.
[Lee 1999] Lee, Y.B.; Joe, Y.A.; Wolff, E.C.; Dimitriadis, E.K.; Park, M.H. Complex formation between deoxyhypusine synthase and its protein substrate, the eukaryotic translation initiation factor 5A (eIF5A) precursor (1999), Biochem. J., 340, 273-281.
[Liao 1998] Liao, D.I.; Wolff, E.C.; Park, M.H.; Davies, D.R. Crystal structure of the NAD complex of human deoxyhypusine synthase: an enzyme with a ball-and-chain mechanism for blocking the active site (1998), Structure, 6(1), 23-32.
[Park 1998] Park, M.H.; Joe, Y.A.; Kang, K.R. Deoxyhypusine synthase activity is essential for cell viability in the yeast Saccharomyces cerevisiae (1998), J. Biol. Chem., 273, 1677-1683.
[Joe 1997] Joe, Y.A.; Wolff, E.C.; Lee, Y.B.; Park, M.H. Enzyme-substrate intermediate at a specific lysine residue is required for deoxyhypusine synthesis. The role of Lys329 in human deoxyhypusine synthase (1997), J. Biol. Chem., 272, 32679-32685.
[Kang 1995] Kang, K.R.; Wolff, E.C.; Park, M.H.; Folk, J.E.; Chung, S.I. Identification of YHR068w in Saccharomyces cerevisiae chromosome VIII as a gene for deoxyhypusine synthase. Expression and characterization of the enzyme (1995), J. Biol. Chem., 270, 18408-18412.
[Wolff 1995] Wolff, E.C.; Lee, Y.B.; Chung, S.I.; Folk, J.E.; Park, M.H. Deoxyhypusine synthase from rat testis: purification and characterization (1995), J. Biol. Chem., 270, 8660-8666.
[Jakus 1993] Jakus, J.; Wolff, E.C.; Park, M.H.; Folk, J.E. Features of the spermidine-binding site of deoxyhypusine synthase as derived from inhibition studies. Effective inhibition by bis- and mono-guanylated diamines and polyamines (1993), J. Biol. Chem., 268, 13151-13159.
[Abid 1997a] Abid, M.R.; Sasaki, K.; Titani, K.; Miyazaki, M. Biochemical and immunological characterization of deoxyhypusine synthase purified from the yeast Saccharomyces carlsbergensis (1997), J. Biochem., 121, 769-778.
[Abid 1997b] Abid, R.; Ueda, K.; Miyazaki, M. Novel features of the functional site and expression of the yeast deoxyhypusine synthase (1997), Biol. Signals, 6, 157-165.
[Klier 1995] Klier, H.; Csonga, R.; Steinkasserer, A.; Woehl, T.; Lottspeich, F.; Eder, J. Purification and characterization of human deoxyhypusine synthase from HeLa cells (1995), FEBS Lett., 364, 207-210.
[Ober 2003] Ober, D.; Harms, R.; Witte, L.; Hartmann, T. Molecular evolution by change of function. Alkaloid-specific homospermidine synthase retains all properties of deoxyhypusine synthase except binding the eIF5A precursor protein (2003), J. Biol. Chem., 278, 12805-12812.
[Lee 2002] Lee, Y.; Kim, H.K.; Park, H.E. Park, M.H.; Joe, Y.A.: Effect of N1-guanyl-1,7-diaminoheptane, an inhibitor of deoxyhypusine synthase, on endothelial cell growth, differentiation and apoptosis (2002), Mol. Cell. Biochem., 237, 69-76.
[Park 2003] Park, J.H.; Wolff, E.C.; Folk, E.C.; Park, M.H. Reversal of the deoxyhypusine synthesis reaction. Generation of spermidine or homospermidine from deoxyhypusine by deoxyhypusine synthase (2003), J. Biol. Chem., 278, 32683-32691.
[Clement 2003] Clement, P.M.; Henderson, C.A.; Jenkins, Z.A.; Smit-McBride, Z.; Wolff, E.C.; Hershey, J.W.; Park, M.H.; Johansson, H.E. Identification and characterization of eukaryotic initiation factor 5A-2 (2003), Eur. J. Biochem., 270, 4254-4263.
[Umland 2004] Umland, T.C.; Wolff, E.C.; Park, M.H.; Davies, D.R. A new crystal structure of deoxyhypusine synthase reveals the configuration of the active enzyme and of an enzyme-NAD-inhibitor ternary complex (2004), J. Biol. Chem., 279, 28697-28705.
[Park 2010] Park, M.H.; Nishimura, K.; Zanelli, C.F.; Valentini, S.R. Functional significance of eIF5A and its hypusine modification in eukaryotes (2010), Amino Acids, 38, 491-500.
[Chawla 2010] Chawla, B.; Jhingran, A.; Singh, S.; Tyagi, N.; Park, M.H.; Srinivasan, N.; Roberts, S.C.; Madhubala, R. Identification and characterization of a novel deoxyhypusine synthase in Leishmania donovani (2010), J. Biol. Chem., 285, 453-463.
[Nurhayati 2009] Nurhayati, N.; Gonde, D.; Ober, D. Evolution of pyrrolizidine alkaloids in Phalaenopsis orchids and other monocotyledons: identification of deoxyhypusine synthase, homospermidine synthase and related pseudogenes (2009), Phytochemistry, 70, 508-516.
[Hyvoenen 2012] Hyvoenen, M.T.; Keinaenen, T.A.; Khomutov, M.; Simonian, A.; Vepsaelaeinen, J.; Park, J.H.; Khomutov, A.R.; Alhonen, L.; Park, M.H. Effects of novel C-methylated spermidine analogs on cell growth via hypusination of eukaryotic translation initiation factor 5A (2012), Amino Acids, 42, 685-695.
[Templin 2011] Templin, A.T.; Maier, B.; Nishiki, Y.; Tersey, S.A.; Mirmira, R.G. Deoxyhypusine synthase haploinsufficiency attenuates acute cytokine signaling (2011), Cell Cycle, 10, 1043-1049.
[Ziegler 2012] Ziegler, P.; Chahoud, T.; Wilhelm, T.; Paellman, N.; Braig, M.; Wiehle, V.; Ziegler, S.; Schroeder, M.; Meier, C.; Kolodzik, A.; Rarey, M.; Panse, J.; Hauber, J.; Balabanov, S.; Bruemmendorf, T.H. Evaluation of deoxyhypusine synthase inhibitors targeting BCR-ABL positive leukemias (2012), Invest. New Drugs, 30, 2274-2283.
[Wolff 2011] Wolff, E.C.; Lee, S.B.; Park, M.H. Assay of deoxyhypusine synthase activity (2011), Methods Mol. Biol., 720, 195-205.
[Woriedh 2011] Woriedh, M.; Hauber, I.; Martinez-Rocha, A.L.; Voigt, C.; Maier, F.J.; Schroeder, M.; Meier, C.; Hauber, J.; Schaefer, W. Preventing Fusarium head blight of wheat and cob rot of maize by inhibition of fungal deoxyhypusine synthase (2011), Mol. Plant Microbe Interact., 24, 619-627.
[Preukschas 2012] Preukschas, M.; Hagel, C.; Schulte, A.; Weber, K.; Lamszus, K.; Sievert, H.; Paellmann, N.; Bokemeyer, C.; Hauber, J.; Braig, M.; Balabanov, S. Expression of eukaryotic initiation factor 5A and hypusine forming enzymes in glioblastoma patient samples: implications for new targeted therapies (2012), PLoS ONE, 7, e43468.
[Hyvoenen 2015] Hyvoenen, M.T.; Khomutov, M.; Petit, M.; Weisell, J.; Kochetkov, S.N.; Alhonen, L.; Vepsaelaeinen, J.; Khomutov, A.R.; Keinaenen, T.A. Enantiomers of 3-methylspermidine selectively modulate deoxyhypusine synthesis and reveal important determinants for spermidine transport (2015), ACS Chem. Biol., 10, 1417-1424.
[Quintas-Granados 2016] Quintas-Granados, L.I.; Carvajal Gamez, B.I.; Villalpando, J.L.; Ortega-Lopez, J.; Arroyo, R.; Azuara-Liceaga, E.; Alvarez-Sanchez, M.E. Bifunctional activity of deoxyhypusine synthase/hydroxylase from Trichomonas vaginalis (2016), Biochimie, 123, 37-51.
[Njuguna 2014] Njuguna, J.T.; von Koschitzky, I.; Gerhardt, H.; Laemmerhofer, M.; Choucry, A.; Pink, M.; Schmitz-Spahnke, S.; Bakheit, M.A.; Strube, C.; Kaiser, A. Target evaluation of deoxyhypusine synthase from Theileria parva the neglected animal parasite and its relationship to Plasmodium (2014), Bioorg. Med. Chem., 22, 4338-4346.
[Belda-Palazon 2016] Belda-Palazon, B.; Almendariz, C.; Marti, E.; Carbonell, J.; Ferrando, A. Relevance of the axis spermidine/eIF5A for plant growth and development (2016), Front. Plant Sci., 7, 245.
[Nguyen 2013] Nguyen, S.; Jones, D.C.; Wyllie, S.; Fairlamb, A.H.; Phillips, M.A. Allosteric activation of trypanosomatid deoxyhypusine synthase by a catalytically dead paralog (2013), J. Biol. Chem., 288, 15256-15267.
[Mittal 2014] Mittal, N.; Morada, M.; Tripathi, P.; Gowri, V.S.; Mandal, S.; Quirch, A.; Park, M.H.; Yarlett, N.; Madhubala, R. Cryptosporidium parvum has an active hypusine biosynthesis pathway (2014), Mol. Biochem. Parasitol., 195, 14-22.
[Muramatsu 2016] Muramatsu, T.; Kozaki, K.I.; Imoto, S.; Yamaguchi, R.; Tsuda, H.; Kawano, T.; Fujiwara, N.; Morishita, M.; Miyano, S.; Inazawa, J. The hypusine cascade promotes cancer progression and metastasis through the regulation of RhoA in squamous cell carcinoma (2016), Oncogene, 35, 5304-5316.
[Kaltenegger 2013] Kaltenegger, E.; Eich, E.; Ober, D. Evolution of homospermidine synthase in the convolvulaceae: a story of gene duplication, gene loss, and periods of various selection pressures (2013), Plant Cell, 25, 1213-1227.
[Khomutov 2015] Khomutov, M.; Keinanen, T.; Hyvonen, M.; Weisell, J.; Vepsalainen, J.; Alhonen, L.; Kochetkov, S.; Khomutov, A. Enantioselective synthesis of (R)- and (S)-3-methylspermidines (2015), Russ. J. Bioorg. Chem., 41, 548-553.
[Martinez-Rocha 2016] Martinez-Rocha, A.L.; Woriedh, M.; Chemnitz, J.; Willingmann, P.; Kroeger, C.; Hadeler, B.; Hauber, J.; Schaefer, W. Posttranslational hypusination of the eukaryotic translation initiation factor-5A regulates Fusarium graminearum virulence (2016), Sci. Rep., 6, 24698.
[Park 2017] Park, M.H.; Mandal, A.; Mandal, S.; Wolff, E.C. A new non-radioactive deoxyhypusine synthase assay adaptable to high throughput screening (2017), Amino Acids, 49, 1793-1804 .
[Tanaka 2020] Tanaka, Y.; Kurasawa, O.; Yokota, A.; Klein, M.G.; Ono, K.; Saito, B.; Matsumoto, S.; Okaniwa, M.; Ambrus-Aikelin, G.; Morishita, D.; Kitazawa, S.; Uchiyama, N.; Ogawa, K.; Kimura, H.; Imamura, S. Discovery of novel allosteric inhibitors of deoxyhypusine synthase (2020), J. Med. Chem., 63, 3215-3226 .
[Imam 2019] Imam, S.; Prathibha, R.; Dar, P.; Almotah, K.; Al-Khudhair, A.; Hasan, S.A.; Salim, N.; Jilani, T.N.; Mirmira, R.G.; Jaume, J.C. eIF5A inhibition influences T cell dynamics in the pancreatic microenvironment of the humanized mouse model of type 1 diabetes (2019), Sci. Rep., 9, 1533 .
[Afanador 2018] Afanador, G.A.; Tomchick, D.R.; Phillips, M.A. Trypanosomatid deoxyhypusine synthase activity is dependent on shared active-site complementation between pseudoenzyme paralogs (2018), Structure, 26, 1499-1512 .